SynGO synapse annotation of Cap2
GO-CAM causal activity model. Organism: Rattus norvegicus.
Rationale: Figure 1: WB showed the expression of cofilin, CAP2 and Tubulin in homogenate (HOMO) and TIF hippocampal samples of APP/PS1 mice at 6 months of age compared to wild type (WT) animals, as well as AD patients compared to matched controls. Figure 2A-B: confocal and STED of cultured rat hippocampal neurons fixed and stained for CAP2. Figure 2A: A linescan through the spine length shows that peaks of fluorescence for CAP2 and the presynaptic marker Bassoon do not overlap. Figure 2B: CAP2 fluorescence profile shows a partial overlap with the postsynaptic protein PSD-95 profile. Supplementary Fig. 2B: biochemical fractionation of rat hippocampi to isolate the PSD followed by WB analysis demonstrated that CAP2 is present in the synaptic fractions but not enriched in highly detergent-insoluble fractions PSD2. Synaptophysin and PSD95 were used as markers for the pre- and postsynapse.. Experimental description: CC annotation main evidence is from Figure 2, which used rat primary hippocampal neurons; - result text: "We employed stimulated emission depletion nanoscopy to analyse primary hippocampal neurons stained for endogenous CAP2, pre- and postsynaptic markers and F-actin, labelled by phalloidin." - supplementary M&M: "Hippocampal neuronal primary cultures were prepared from embryonic day 19 (E19) rat hippocampi as previously described (Piccoli et al., 2007)." antibodies: anti-CAP2 (Santa Cruz Biotechnology, cod. SC-167378), anti-CAP2 (Proteintech, cod. 215865-1-AP)
Gene products: Cap2

Annotated activities:
1. activity of Cap2 [cell fractionation, cell-based assay, confocal microscopy, immunodetection assay, qualitative western immunoblotting, super-resolution microscopy: PMID 33094279]
   occurs in: postsynapse (part of glutamatergic synapse (part of hippocampal formation)) [PMID 33094279]